Pathway figure: Production of D‐2‐hydroxyglutarate and its metabolism by the FAD‐dependent D‐2‐hydroxyglutarate dehydrogenase
Paper: Inborn errors of metabolite repair. Maria Veiga‐da‐Cunha, et al. J Inherit Metab Dis. 2020 Jan;43(1):14-24. PMC7041631, F3
Candidate Homo sapiens genes, from OCR of the figure and alias matching: IDH1

Caption: Production of D‐2‐hydroxyglutarate and its metabolism by the FAD‐dependent D‐2‐hydroxyglutarate dehydrogenase. The mitochondrial enzyme D‐2 hydroxyglutarate dehydrogenase catalyses the irreversible oxidation of D‐2‐hydroxyglutarate and its inactivation by mutations causes D‐2‐hydroxyglutaric aciduria type I. D‐2‐hydroxyglutarate can be produced from α‐ketoglutarate by four different enzymes. Hydroxyacid‐oxoacid transhydrogenase (HOT) oxidises 4‐hydroxybuyrate using alpha‐ketoglutarate as an electron acceptor. 3‐P‐glycerate dehydrogenase, an enzyme involved in the pathway of serine synthesis (not shown), has a side activity on α‐ketoglutarate due to the structural similarity of the latter with 3‐phosphohydroxypyruvate, the normal product of this enzyme. Mutated forms of IDH1 and IDH2, as described in various cancers, particularly in glioblastomas,, and in D‐2‐hydroxyglutaric aciduria type II (mutations in IDH2) very efficiently catalyse the reduction of α‐ketoglutarate to D‐2‐hydroxyglutarate; in this condition, the metabolic capacity of D‐2‐hydroxyglutarate dehydrogenase is exceeded and D‐2‐hydroxyglutarate accumulates
